Reaction: Ser Trp (MNXM21726) + ADP (MNXM40333) + phosphate (MNXM9) = ATP (MNXM3) + L-serine (MNXM737787) + L-tryptophan (MNXM741553)
Not balanced or not checked.
Compounds:
- Ser Trp (MNXM21726; biggM:ser_L_trp__L)
- ADP (MNXM40333; chebi:456216), C10H12N5O10P2, charge -3, SMILES NC1=NC=NC2=C1N=CN2[C@@H]1O[C@H](COP(=O)([O-])OP(=O)([O-])[O-])[C@@H](O)[C@H]1O
- phosphate (MNXM9; chebi:43474), HO4P, charge -2, SMILES [H]OP(=O)([O-])[O-]
- ATP (MNXM3; chebi:30616), C10H12N5O13P3, charge -4, SMILES NC1=NC=NC2=C1N=CN2[C@@H]1O[C@H](COP(=O)([O-])OP(=O)([O-])OP(=O)([O-])[O-])[C@@H](O)[C@H]1O
- L-serine (MNXM737787; chebi:33384), C3H7NO3, charge 0, SMILES [NH3+][C@@H](CO)C(=O)[O-]
- L-tryptophan (MNXM741553; chebi:57912), C11H12N2O2, charge 0, SMILES [NH3+][C@@H](CC1=CNC2=C1C=CC=C2)C(=O)[O-]

The same reaction in each source database:
- BiGG: ADP C10H12N5O10P2 + H+ + Phosphate + Ser Trp C14H17N3O4 = ATP C10H12N5O13P3 + L-Serine + L-Tryptophan
- ModelSEED: ATP + L-Serine + L-Tryptophan = ADP + Phosphate + H+ + Ser-Trp

Names: L amino acid ligase ser trp; L-amino acid ligase (ser-trp); LAAL34

Source identifiers: BiGG LAAL34, ModelSEED rxn09924
MetaNetX MNXR145381
